ube2ib (ZFIN:ZDB-GENE-990614-17)
GO-CAM causal activity model. Organism: Danio rerio.

Annotated activities:
- ube2ib has SUMO transferase activity [PMID 17035631]
- ube2ib acts causally upstream of or within protein sumoylation [PMID 17035631]
- ube2ib acts causally upstream of or within definitive hemopoiesis [PMID 25757417]
- ube2ib acts causally upstream of or within heart looping [PMID 28285006]
- ube2ib acts causally upstream of or within embryonic heart tube elongation [PMID 28285006]
- ube2ib acts causally upstream of or within regulation of mitotic nuclear division [PMID 17035631]
- ube2ib acts causally upstream of or within regeneration [PMID 25190811]
- ube2ib acts causally upstream of or within hematopoietic stem cell homeostasis [PMID 23132242]
- ube2ib has protein binding; input apobec2a [PMID 25190811]
- ube2ib has protein binding; input apobec2b [PMID 25190811]